Complex: C3-convertase complex
Species: Homo sapiens
Database: CORUM
Description: Complement is of high importance for an effective immune defense. The system is activated when pathogens, immune complexes, dying host cells, or damaged tissue are recognized. Activation triggers a proteolytic cascade through the classical pathway, the lectin pathway, or the alternative pathway. This leads to assembly of the C3 convertase complex.
Synonyms: Bb-C3b-FPc complex; CFB(Bb)-C3b-CFP complex
Functions: complement activation
Drugs: Using protein activity experiments in human serum, it was shown that iptacopan inhibits the activity of the C3-convertase complex (PMID: 32073845).
Cell line: in vitro
Purification: x ray scattering
Reference: PMID 28264884

Subunits (3):
- C3 (complement C3): Complement C3; 1 copies
- CFP (complement factor properdin): Properdin; 1 copies
- CFB (complement factor B): Complement factor B; 1 copies
